A lipid-related gene of Danio rerio (LIPID MAPS Proteome Database).

GO function: glycerophosphodiester phosphodiesterase activity (IEA)
GO process: brain development (IMP); glycerol metabolic process (IEA); lipid metabolic process (IEA)
Domains: Glycerophosphoryl diester phosphodiesterase; PLC-like phosphodiesterase, TIM beta/alpha-barrel domain; Phospholipase C, phosphatidylinositol-specific , X domain

The entry described above is gdpd3a, glycerophosphodiester phosphodiesterase domain containing 3a (Danio rerio).